Organism: Homo sapiens
Source: CORUM
Cell line: HEK293 cells
Purification: bioluminescence resonance energy transfer; coimmunoprecipitation; far western blotting
Reference: PMID 16556730

Subunits (1):
- PRLR (prolactin receptor): Prolactin receptor; 2 copies

Complex: PRLR homodimer, long form (LF)
The process of receptor dimerization can be either constitutive or ligand dependent. The receptor dimer appears in variant (alternatively spliced) forms: as heterodimer long form (LF, 622 aa) - short form (SF) S1a (376 aa) or S1b (288 aa) and homodimers LF - LF, SF - SF. The LF and both SFs of the hPRLR formed homodimers under nonreducing conditions, independently of PRL, but formed only monomers under reducing conditions. All of the expressed hPRLR forms are located at the cell surface membrane (PMID: 16556730). PRLR (long form, LF, 622 aa) = splice variant/isoform of PRLR.
Synonyms: PRL receptor homodimer
Functions: prolactin receptor activity; prolactin receptor binding; cell surface; protein homodimerization activity; activation of Janus kinase activity
